NUP188 (nucleoporin 188kDa)
Signalling relations curated in SPIKE. Organism: Homo sapiens.

- Member of: Nuclear Pore Complex (NPC) (complex)
- Interacts with: PTP4A3 (Y2H) [PMID 17145710, 17353931]